DCDC1 (Homo sapiens): relations recorded in Comparative Toxicogenomics Database
Gene-to-gene relations here were derived automatically, often by joining two papers through a shared chemical. They need not mean that one gene acts on the other.

DCDC1 has its expression controlled by NOG [PMID 27188386].
DCDC1 is affected by 4,4'-sulfonyldiphenol [PMID 31601247]; N-Nitrosopyrrolidine [PMID 32234424]; O-methyleugenol [PMID 32234424]; S-(1,2-dichlorovinyl)-L-cysteine [PMID 35811015]; aflatoxin B1 [PMID 27153756, 30157460, 32234424]; aldehyde [PMID 25014914]; aristolochic acid A [PMID 33212167]; benzo[a]pyrene [PMID 32234424]; bisphenol A [PMID 31601247]; cadmium atom [PMID 35301059]; cisplatin [PMID 27392435]; dorsomorphin [PMID 27188386]; entinostat [PMID 27188386]; methylmercury chloride [PMID 28001369]; pentanal [PMID 26079696]; silicon dioxide [PMID 34973136]; sodium arsenite [PMID 29301061]; valproic acid [PMID 26272509, 27188386, 28001369, 29154799].